EC 1.2.1.12: glyceraldehyde-3-phosphate dehydrogenase (phosphorylating) (BRENDA) (part 17 of 17)
Reaction: D-glyceraldehyde 3-phosphate + phosphate + NAD+ = 3-phospho-D-glyceroyl phosphate + NADH + H+

Protein in Nitrosomonas europaea ATCC 19718 / Nitrosomonas europaea CIP 103999 / Nitrosomonas europaea KCTC 2705 / Nitrosomonas europaea NBRC 14298: cbbG (Q82XE7) [Corregido 2019]
Natural substrates and products in Nitrosomonas europaea ATCC 19718 / Nitrosomonas europaea CIP 103999 / Nitrosomonas europaea KCTC 2705 / Nitrosomonas europaea NBRC 14298: D-glyceraldehyde 3-phosphate + phosphate + NAD+ <=> 3-phospho-D-glyceroyl phosphate + NADH + H+ [Corregido 2019]
Substrates and products in Nitrosomonas europaea ATCC 19718 / Nitrosomonas europaea CIP 103999 / Nitrosomonas europaea KCTC 2705 / Nitrosomonas europaea NBRC 14298: enzyme CbbG shows about 6fold higher Km value for 1,3-bisphospho-D-glycerate(1,3bicPGA) but about 5fold higher kcat for the oxidation of D-glyceraldehyde 3-phosphate (Ga3P). CbbG is a Ga3PDHase specific for D-Ga3P and NAD+. NADP+ or NADPH are not used as cofactors, and the enzyme exhibits 11fold lower Km value and two orders of magnitude lower kcat when L-Ga3P is used instead of the D-isomer [Corregido 2019]

Protein in Bradyrhizobium japonicum CB1809: CB1809 [Zammit 1991]
Substrates and products in Bradyrhizobium japonicum CB1809: D-glyceraldehyde 3-phosphate + phosphate + NAD+ -> 3-phospho-D-glyceroyl phosphate + NADH [Zammit 1991]

Protein in Weizmannia coagulans KU: KU [Crabb 1981, Crabb 1977]
Substrates and products in Weizmannia coagulans KU: D-glyceraldehyde 3-phosphate + phosphate + NAD+ -> 3-phospho-D-glyceroyl phosphate + NADH [Crabb 1981, Crabb 1977]

Protein in Thermus thermophilus HB 8: studied in [Fujita 1976]
Substrates and products in Thermus thermophilus HB 8: D-glyceraldehyde 3-phosphate + phosphate + NAD+ -> 3-phospho-D-glyceroyl phosphate + NADH [Fujita 1976]

Protein in Entamoeba histolytica HM1: Q27646 (fragment) [Alvarez 2007]
Substrates and products in Entamoeba histolytica HM1: D-glyceraldehyde 3-phosphate + phosphate + NAD+ -> 3-phospho-D-glyceroyl phosphate + NADH + H+ [Alvarez 2007]

Protein in Plasmodium brasilianum Peru II: B0F3R1 (fragment) [Akinyi 2008]
Substrates and products in Plasmodium brasilianum Peru II: D-glyceraldehyde 3-phosphate + phosphate + NAD+ -> 3-phospho-D-glyceroyl phosphate + NADH + H+ [Akinyi 2008]

Protein in Plasmodium cynomolgi Berok: B0F3R8 (fragment) [Akinyi 2008]
Substrates and products in Plasmodium cynomolgi Berok: D-glyceraldehyde 3-phosphate + phosphate + NAD+ -> 3-phospho-D-glyceroyl phosphate + NADH + H+ [Akinyi 2008]

Protein in Plasmodium falciparum FVO: B0F3R3 (fragment) [Akinyi 2008]
Substrates and products in Plasmodium falciparum FVO: D-glyceraldehyde 3-phosphate + phosphate + NAD+ -> 3-phospho-D-glyceroyl phosphate + NADH + H+ [Akinyi 2008]

Protein in Plasmodium fragile Nilgiri: B0F3R4 (fragment) [Akinyi 2008]
Substrates and products in Plasmodium fragile Nilgiri: D-glyceraldehyde 3-phosphate + phosphate + NAD+ -> 3-phospho-D-glyceroyl phosphate + NADH + H+ [Akinyi 2008]

Protein in Plasmodium malariae Uganda I: B0F3R6 (fragment) [Akinyi 2008]
Substrates and products in Plasmodium malariae Uganda I: D-glyceraldehyde 3-phosphate + phosphate + NAD+ -> 3-phospho-D-glyceroyl phosphate + NADH + H+ [Akinyi 2008]

Protein in Plasmodium reichenowi CDC1: B0F3R7 (fragment) [Akinyi 2008]
Substrates and products in Plasmodium reichenowi CDC1: D-glyceraldehyde 3-phosphate + phosphate + NAD+ -> 3-phospho-D-glyceroyl phosphate + NADH + H+ [Akinyi 2008]

Protein in Plasmodium vivax Salvador I: PVC01_120047800;PVP01_1244000;PVT01_120048200;PVW1_120058800 (B0F3R9) (fragment) [Akinyi 2008]
Substrates and products in Plasmodium vivax Salvador I: D-glyceraldehyde 3-phosphate + phosphate + NAD+ -> 3-phospho-D-glyceroyl phosphate + NADH + H+ [Akinyi 2008]

Protein in Lactiplantibacillus plantarum LA 318: studied in [Kinoshita 2008a, Kinoshita 2008b]
Substrates and products in Lactiplantibacillus plantarum LA 318: D-glyceraldehyde 3-phosphate + phosphate + NAD+ -> 3-phospho-D-glyceroyl phosphate + NADH + H+ [Kinoshita 2008a]

Protein in Tetrahymena pyriformis E / ATCC 30005: studied in [Fourrat 2007b]
Substrates and products in Tetrahymena pyriformis E / ATCC 30005: D-glyceraldehyde 3-phosphate + phosphate + NAD+ -> 3-phospho-D-glyceroyl phosphate + NADH + H+ [Fourrat 2007b]

Protein in Streptococcus equinus: studied in [Asanuma 2009]
Function in Streptococcus equinus: metabolism (GAPDH is not involved in the control of the glycolytic flux. A strain overproducing GAPDH shows a high NADH-to-NAD+ ratio, but no significant differences in growth rate when grown on glucose or lactose) [Asanuma 2009]

Protein in Pseudomonas sp. phi9 pi9: GAPDH (A7LHM7) (antarctic psychrophilic bacterium) [Too 2008]
Substrates and products in Pseudomonas sp. phi9 pi9: D-glyceraldehyde 3-phosphate + phosphate + NAD+ -> 3-phospho-D-glyceroyl phosphate + NADH [Too 2008]

Protein in Xanthomonas campestris: A0A0H2X4P0 (GAPDH is constitutively expressed) [Lu 2009]
Function in Xanthomonas campestris: physiological function (a GAPDH-deficient mutant can still grow in medium with glucose or other sugars as the sole carbon source, and no phosphofructokinase activity is detectable.The mutant can not utilize pyruvate as sole carbon source, whereas the wild-type can. Inactivation of GAPDH results in impairment of bacterial growth and virulence in the host plant, and reduction of intracellular ATP and extracellularpolysaccharide) [Lu 2009]

Protein in Lentinus polychrous KPM3: D3K1B6 (commonly known as hed kradang) [Thanonkeo 2010]
Substrates and products in Lentinus polychrous KPM3: D-glyceraldehyde 3-phosphate + phosphate + NAD+ -> 3-phospho-D-glyceroyl phosphate + NADH [Thanonkeo 2010]

Protein in Lactococcus lactis NCDO 2118: studied in [Even 1999]
Substrates and products in Lactococcus lactis NCDO 2118: D-glyceraldehyde 3-phosphate + phosphate + NAD+ -> 3-phospho-D-glyceroyl phosphate + NADH + H+ [Even 1999]

Protein in Synechococcus elongatus PCC 7942: gap2 (Q9R6W2) [Matsumura 2011]
Natural substrates and products in Synechococcus elongatus PCC 7942: D-glyceraldehyde 3-phosphate + phosphate + NAD+ -> 3-phospho-D-glyceroyl phosphate + NADH + H+ [Matsumura 2011]

Protein in Pichia kudriavzevii WL2002-5: studied in [Zhang 2013a, Zhang 2013b]
Natural substrates and products in Pichia kudriavzevii WL2002-5: D-glyceraldehyde 3-phosphate + phosphate + NAD+ -> 3-phospho-D-glyceroyl phosphate + NADH + H+ [Zhang 2013a, Zhang 2013b]

Protein in Mus musculus C57BL6: studied in [Bond 2017]
Natural substrates and products in Mus musculus C57BL6: D-glyceraldehyde 3-phosphate + phosphate + NAD+ <=> 3-phospho-D-glyceroyl phosphate + NADH + H+ [Bond 2017]

Protein in Rattus norvegicus Wistar: Gapdh (P04797) [Qvit 2016]
Natural substrates and products in Rattus norvegicus Wistar: D-glyceraldehyde 3-phosphate + phosphate + NAD+ -> 3-phospho-D-glyceroyl phosphate + NADH + H+ [Qvit 2016]

Protein in Corynebacterium glutamicum ATCC 13032: gap (Q01651) (containing the point mutation Q298G in the lysC gene and mutation N917G in the ppc gene) [Bommareddy 2014b]
Natural substrates and products in Corynebacterium glutamicum ATCC 13032: D-glyceraldehyde 3-phosphate + phosphate + NAD+ -> 3-phospho-D-glyceroyl phosphate + NADH + H+ [Bommareddy 2014b]

Protein in Arabidopsis thaliana Col-0: GAPC1 (P25858), GAPC2 (Q9FX54) [Guo 2014b]
Natural substrates and products in Arabidopsis thaliana Col-0: D-glyceraldehyde 3-phosphate + phosphate + NAD+ -> 3-phospho-D-glyceroyl phosphate + NADH + H+ [Guo 2014b]

Protein in Saccharomyces cerevisiae YSH503: studied in [Ringel 2013]
Natural substrates and products in Saccharomyces cerevisiae YSH503: D-glyceraldehyde 3-phosphate + phosphate + NAD+ -> 3-phospho-D-glyceroyl phosphate + NADH + H+ [Ringel 2013]

Protein in Plasmodium yoelii 17XL: YYC_00682 (V7PVE5) (grown in mice) [Sangolgi 2016]
Natural substrates and products in Plasmodium yoelii 17XL: D-glyceraldehyde 3-phosphate + phosphate + NAD+ -> 3-phospho-D-glyceroyl phosphate + NADH + H+ [Sangolgi 2016]

Protein in Mus musculus BALB/c: Gapdhs (Q64467) [Margaryan 2015]
Natural substrates and products in Mus musculus BALB/c: D-glyceraldehyde 3-phosphate + phosphate + NAD+ <=> 3-phospho-D-glyceroyl phosphate + NADH + H+ [Margaryan 2015]

Protein in Streptococcus agalactiae ATCC BAA-23 2603V/R / Streptococcus agalactiae ATCC BAA-23 ATCC BAA-611: gap (Q8DXS8) (Group B Streptococcus, GBS) [Zhou 2018]
Natural substrates and products in Streptococcus agalactiae ATCC BAA-23 2603V/R / Streptococcus agalactiae ATCC BAA-23 ATCC BAA-611: D-glyceraldehyde 3-phosphate + phosphate + NAD+ -> 3-phospho-D-glyceroyl phosphate + NADH + H+ [Zhou 2018]

Protein in Trichoderma virens IMI 304061: B2LS45 (isolated from Pantnagar) [Pachauri 2019]
Natural substrates and products in Trichoderma virens IMI 304061: D-glyceraldehyde 3-phosphate + phosphate + NAD+ -> 3-phospho-D-glyceroyl phosphate + NADH + H+ [Pachauri 2019]

Protein in Mycobacterium tuberculosis ATCC 25618: gap (P9WN83) [Malhotra 2017]
Natural substrates and products in Mycobacterium tuberculosis ATCC 25618: D-glyceraldehyde 3-phosphate + phosphate + NAD+ -> 3-phospho-D-glyceroyl phosphate + NADH + H+ [Malhotra 2017]

Protein in Mortierella alpina ATCC 32222: A0A650AW89, A0A650AW98 [Wang 2020]
Natural substrates and products in Mortierella alpina ATCC 32222: D-glyceraldehyde 3-phosphate + phosphate + NAD+ -> 3-phospho-D-glyceroyl phosphate + NADH + H+ [Wang 2020]

Protein in Priestia megaterium DSM 319: gap (P23722) (strain DSM319) [Schläpfer 1992]

Protein in Leishmania donovani AG83: studied in [Sahoo 2013a]

Natural substrates and products in Corynebacterium glutamicum ATCC13032: D-glyceraldehyde 3-phosphate + phosphate + NAD+ -> 3-phospho-D-glyceroyl phosphate + NADH + H+ [Bommareddy 2014b]

References:
[Zammit 1991] Zammit, A.; Copeland, L. Purification and immunological properties of NAD-dependent glyceraldehyde-3-phosphate dehydrogenase from the plant cytosol of nitrogen fixing soybean nodules (1991), J. Plant Physiol., 138, 44-50.
[Crabb 1981] Crabb, J.W.; Murdock, A.L.; Suzuki, T.; Hamilton, J.W.; McLinden, J.H.; Amelunxen, R.E. Sequence homology in the amino-terminal and active-site regions of thermolabile glyceraldehyde-3-phosphate dehydrogenase from a thermophile (1981), J. Bacteriol., 145, 503-512.
[Crabb 1977] Crabb, J.W.; Murdock, A.L.; Amelunxen, R.E. Purification and characterization of thermolabile glyceraldehyde-3-phosphate dehydrogenase from the facultative thermophile Bacillus coagulans KU (1977), Biochemistry, 16, 4840-4847.
[Fujita 1976] Fujita, S.C.; Oshima, T.; Imahori, K. Purification and properties of D-glyceraldehyde-3-phosphate dehydrogenase from an extreme thermophile, Thermus thermophilus strain HB 8 (1976), Eur. J. Biochem., 64, 57-68.
[Schläpfer 1992] Schläpfer, B.S.; Zuber, H. Cloning and sequencing of the genes encoding glyceraldehyde-3-phosphate dehydrogenase, phosphoglycerate kinase and triosephosphate isomerase (gap operon) from mesophilic Bacillus megaterium: comparison with corresponding sequences from thermophilic Bacillus stearothermophilus (1992), Gene, 122, 53-62.
[Alvarez 2007] Alvarez, A.H.; Martinez-Cadena, G.; Silva, M.E.; Saavedra, E.; Avila, E.E. Entamoeba histolytica: ADP-ribosylation of secreted glyceraldehyde-3-phosphate dehydrogenase (2007), Exp. Parasitol., 117, 349-356.
[Akinyi 2008] Akinyi, S.; Gaona, J.; Meyer, E.V.; Barnwell, J.W.; Galinski, M.R.; Corredor, V. Phylogenetic and structural information on glyceraldehyde-3-phosphate dehydrogenase (G3PDH) in Plasmodium provides functional insights (2008), Infect. Genet. Evol., 8, 205-212.
[Kinoshita 2008a] Kinoshita, H.; Uchida, H.; Kawai, Y.; Kawasaki, T.; Wakahara, N.; Matsuo, H.; Watanabe, M.; Kitazawa, H.; Ohnuma, S.; Miura, K.; Horii, A.; Saito, T. Cell surface Lactobacillus plantarum LA 318 glyceraldehyde-3-phosphate dehydrogenase (GAPDH) adheres to human colonic mucin (2008), J. Appl. Microbiol., 104, 1667-1674.
[Fourrat 2007b] Fourrat, L.; Iddar, A.; Valverde, F.; Serrano, A.; Soukri, A. Effects of oxidative and nitrosative stress on Tetrahymena pyriformis glyceraldehyde-3-phosphate dehydrogenase (2007), J. Eukaryot. Microbiol., 54, 338-346.
[Asanuma 2009] Asanuma, N.; Yoshizawa, K.; Hino, T. Properties and role of glyceraldehyde-3-phosphate dehydrogenase in the control of fermentation pattern and growth in a ruminal bacterium, Streptococcus bovis (2009), Curr. Microbiol., 58, 283-287.
[Too 2008] Too, W.C.; Liew, Y.C.; Few, L.L. Cloning of glyceraldehyde-3-phosphate dehydrogenase from an Antarctic psychrophilic bacterium by inverse and splinkerette PCR (2008), J. Basic Microbiol., 48, 430-435.
[Lu 2009] Lu, G.T.; Xie, J.R.; Chen, L.; Hu, J.R.; An, S.Q.; Su, H.Z.; Feng, J.X.; He, Y.Q.; Jiang, B.L.; Tang, D.J.; Tang, J.L. Glyceraldehyde-3-phosphate dehydrogenase of Xanthomonas campestris pv. campestris is required for extracellular polysaccharide production and full virulence (2009), Microbiology, 155, 1602-1612.
[Kinoshita 2008b] Kinoshita, H.; Wakahara, N.; Watanabe, M.; Kawasaki, T.; Matsuo, H.; Kawai, Y.; Kitazawa, H.; Ohnuma, S.; Miura, K.; Horii, A.; Saito, T. Cell surface glyceraldehyde-3-phosphate dehydrogenase (GAPDH) of Lactobacillus plantarum LA 318 recognizes human A and B blood group antigens (2008), Res. Microbiol., 159, 685-691.
[Thanonkeo 2010] Thanonkeo, P.; Monkeang, R.; Saksirirat, W.; Thanonkeo, S.; Akiyama, K. Cloning and molecular characterization of glyceraldehyde-3-phosphate dehydrogenase gene from thermotolerant mushroom, Lentinus polychrous (2010), Afr. J. Biotechnol., 9, 3242-3251.
[Even 1999] Even, S.; Garrigues, C.; Loubiere, P.; Lindley, N.D.; Cocaign-Bousquet, M. Pyruvate metabolism in Lactococcus lactis is dependent upon glyceraldehyde-3-phosphate dehydrogenase activity (1999), Metab. Eng., 1, 198-205.
[Sahoo 2013a] Sahoo, G.C.; Dikhit, M.R.; Rani, M.; Ansari, M.Y.; Jha, C.; Rana, S.; Das, P. Analysis of sequence, structure of GAPDH of Leishmania donovani and its interactions (2013), J. Biomol. Struct. Dyn., 31, 258-275.
[Matsumura 2011] Matsumura, H.; Kai, A.; Maeda, T.; Tamoi, M.; Satoh, A.; Tamura, H.; Hirose, M.; Ogawa, T.; Kizu, N.; Wadano, A.; Inoue, T.; Shigeoka, S. Structure basis for the regulation of glyceraldehyde-3-phosphate dehydrogenase activity via the intrinsically disordered protein CP12 (2011), Structure, 19, 1846-1854.
[Zhang 2013a] Zhang, C.; Zhuge, B.; Zhan, X.; Fang, H.; Zong, H.; Zhuge, J. Cloning and characterization of a novel NAD+-dependent glyceraldehyde-3-phosphate dehydrogenase gene from Candida glycerinogenes and use of its promoter (2013), Yeast, 30, 157-163.
[Bond 2017] Bond, S.T.; Howlett, K.F.; Kowalski, G.M.; Mason, S.; Connor, T.; Cooper, A.; Streltsov, V.; Bruce, C.R.; Walder, K.R.; McGee, S.L. Lysine post-translational modification of glyceraldehyde-3-phosphate dehydrogenase regulates hepatic and systemic metabolism (2017), FASEB J., 31, 2592-2602 .
[Qvit 2016] Qvit, N.; Joshi, A.U.; Cunningham, A.D.; Ferreira, J.C.; Mochly-Rosen, D. Glyceraldehyde-3-phosphate dehydrogenase (GAPDH) protein-protein interaction inhibitor reveals a non-catalytic role for GAPDH oligomerization in cell death (2016), J. Biol. Chem., 291, 13608-13621 .
[Bommareddy 2014b] Bommareddy, R.R.; Chen, Z.; Rappert, S.; Zeng, A.P. A de novo NADPH generation pathway for improving lysine production of Corynebacterium glutamicum by rational design of the coenzyme specificity of glyceraldehyde 3-phosphate dehydrogenase (2014), Metab. Eng., 25, 30-37 .
[Guo 2014b] Guo, L.; Ma, F.; Wei, F.; Fanella, B.; Allen, D.K.; Wang, X. Cytosolic phosphorylating glyceraldehyde-3-phosphate dehydrogenases affect Arabidopsis cellular metabolism and promote seed oil accumulation (2014), Plant Cell, 26, 3023-3035 .
[Ringel 2013] Ringel, A.E.; Ryznar, R.; Picariello, H.; Huang, K.L.; Lazarus, A.G.; Holmes, S.G. Yeast Tdh3 (glyceraldehyde 3-phosphate dehydrogenase) is a Sir2-interacting factor that regulates transcriptional silencing and rDNA recombination (2013), PLoS Genet., 9, e1003871 .
[Sangolgi 2016] Sangolgi, P.B.; Balaji, C.; Dutta, S.; Jindal, N.; Jarori, G.K. Cloning, expression, purification and characterization of Plasmodium spp. glyceraldehyde-3-phosphate dehydrogenase (2016), Protein Expr. Purif., 117, 17-25 .
[Margaryan 2015] Margaryan, H.; Dorosh, A.; Capkova, J.; Manaskova-Postlerova, P.; Philimonenko, A.; Hozak, P.; Peknicova, J. Characterization and possible function of glyceraldehyde-3-phosphate dehydrogenase-spermatogenic protein GAPDHS in mammalian sperm (2015), Reprod. Biol. Endocrinol., 13, 15 .
[Zhang 2013b] Zhang, C.; Zhuge, B.; Zhan, X.; Fang, H.; Zong, H.; Zhuge, J. Cloning and characterization of a novel NAD+-dependent glyceraldehyde-3-phosphate dehydrogenase gene from Candida glycerinogenes and use of its promoter (2013), Yeast, 30, 157-163 .
[Zhou 2018] Zhou, K.; Fan, X.; Li, Y.; Zhang, C.; Jin, T. High-resolution crystal structure of Streptococcus agalactiae glyceraldehyde-3-phosphate dehydrogenase (2018), Acta Crystallogr. Sect. F, 74, 236-244 .
[Corregido 2019] Corregido, M.; Asencion Diez, M.; Iglesias, A.; Piattoni, C. New pieces to the carbon metabolism puzzle of Nitrosomonas europaea kinetic characterization of glyceraldehyde-3 phosphate and succinate semialdehyde dehydrogenases (2019), Biochimie, 158, 238-245 .
[Pachauri 2019] Pachauri, S.; Chatterjee, S.; Kumar, V.; Mukherjee, P.K. A dedicated glyceraldehyde-3-phosphate dehydrogenase is involved in the biosynthesis of volatile sesquiterpenes in Trichoderma virens-evidence for the role of a fungal GAPDH in secondary metabolism (2019), Curr. Genet., 65, 243-252 .
[Malhotra 2017] Malhotra, H.; Patidar, A.; Boradia, V.M.; Kumar, R.; Nimbalkar, R.D.; Kumar, A.; Gani, Z.; Kaur, R.; Garg, P.; Raje, M.; Raje, C.I. Mycobacterium tuberculosis glyceraldehyde-3-phosphate dehydrogenase (GAPDH) functions as a receptor for human lactoferrin (2017), Front. Cell. Infect. Microbiol., 7, 245 .
[Wang 2020] Wang, S.; Chen, H.; Tang, X.; Zhang, H.; Hao, G.; Chen, W.; Chen, Y.Q. The role of glyceraldehyde-3-phosphate dehydrogenases in NADPH supply in the oleaginous filamentous fungus Mortierella alpina (2020), Front. Microbiol., 11, 818 .